MBLAC1 (Homo sapiens): relations recorded in Comparative Toxicogenomics Database

MBLAC1 is affected by N(alpha)-methyl-L-tryptophan [PMID 31054353]; benzo[a]pyrene [PMID 27901495]; cisplatin [PMID 27392435]; potassium dichromate [PMID 23718831]; sodium dodecyl sulfate [PMID 31734321]; urethane [PMID 28818685]; valproic acid [PMID 25979313].